A tailoring enzyme of natural product biosynthesis.

Organism: Apiospora sacchari (Arthrinium sacchari)
Cofactors: Mg
Geranylgeranyl transferase active on polyketide pyrone substrate.

Reaction 1: prenylation. Prenylation of polyketide pyrone substrate in the biosynthetic pathway of decalin-containing diterpenoid pyrones
  Cc1oc(=O)cc(O)c1C => CC(C)=CCCC(C)=CCCC(C)=CCCC(C)=CCc1c(O)c(C)c(C)oc1=O (Geranylgeranylation of 4-hydroxy-5,6-dimethylpyran-2-one to yield corresponding prenylated α-pyrone.) [intermediate]
  reaction SMARTS: [#6:1]-[#6:2]1:[#6:9](-[#6:10]):[#6:7](-[#8:8]):[#6:6]:[#6:4](=[#8:5]):[#8:3]:1>>[#6]-[#6](=[#6]-[#6]-[#6]-[#6](=[#6]-[#6]-[#6]-[#6](=[#6]-[#6]-[#6]-[#6](=[#6]-[#6]-[#6:6]1:[#6:4](=[#8:5]):[#8:3]:[#6:2](-[#6:1]):[#6:9](-[#6:10]):[#6:7]:1-[#8:8])-[#6])-[#6])-[#6])-[#6]
  EC 2.5.1
  evidence: Heterologous expression; doi:10.1038/s41467-020-15664-4

References: doi:10.1038/s41467-020-15664-4

The enzyme is DpasC, Prenyl transferase (MITE MITE0000456; uniprot P9WEX2).